Lrrc8a (MGI:MGI:2652847)
Organism: Mus musculus
Type: Gene Ontology causal activity model

Other statements:
- Lrrc8a (located in cell surface) [sequence orthology: GO_REF:0000008]